A KEGG ortholog group

Pathways
- Biosynthesis of enediyne antibiotics (map01059)
- Metabolic pathways (map01100)
- Biosynthesis of secondary metabolites (map01110)

Modules
- 10-membered enediyne core biosynthesis, malonyl-CoA => 3-hydroxyhexadeca-4,6,8,10,12,14-hexaenoyl-ACP => 10-membered enediyne core (M00825)

Functional classification
- KEGG Orthology (KO) > Brite Hierarchies > Protein families: metabolism > Polyketide biosynthesis proteins
- Polyketide biosynthesis proteins > Polyketide tailoring proteins > Others

This ortholog is enediyne biosynthesis protein CalE2.
KEGG ortholog K21169
Symbol: calE2

Cross-references
- COG: COG2040

References
- Ahlert J et al. The calicheamicin gene cluster and its iterative type I enediyne PKS. Science 297:1173-6 (2002) PMID:12183629
